Pathway figure: Transferrin bound iron (Tf-Fe) complex enters cells by binding to transferrin receptors and it is stored as ferritin through IRE/IRP regulation
Paper: The Relationship Between Non-Transferrin-Bound Iron (NTBI), Labile Plasma Iron (LPI), and Iron Toxicity. Lorena Duca, et al. Int J Mol Sci. 2025 Jul;26(13). PMC12249652, F1

Caption: The transferrin bound iron (Tf-Fe) complex enters cells by binding to transferrin receptors and it is stored as ferritin through IRE/IRP regulation. LPI (NTBI) enters cells via unregulated pathways, contributing to the formation of labile cell iron (LCI) pools. Excessive iron uptake accumulates in the cells and catalyzes the production ofreactive oxygen species, leading to oxidative damage
